Mir7-2 (MGI:MGI:3619437)
GO-CAM causal activity model. Organism: Mus musculus.

Annotated activities:
- Mir7-2 acts causally upstream of or within long-term synaptic potentiation [expression pattern: PMID 25858512]
- Mir7-2 acts causally upstream of or within intestinal epithelial cell development (occurs in stomach; results in development of mesenchymal stem cell) [direct assay: PMID 21307095]
- Mir7-2 acts causally upstream of or within cellular response to lipopolysaccharide [genetic interaction: PMID 21247879]
- Mir7-2 acts causally upstream of or within cellular response to leukemia inhibitory factor [expression pattern: PMID 20439489]
- Mir7-2 acts causally upstream of or within miRNA-mediated post-transcriptional gene silencing (occurs in stomach; occurs in mesenchymal stem cell; input Barx1) [direct assay: PMID 21307095]
- Mir7-2 acts causally upstream of or within regulation of SMAD protein signal transduction [direct assay: PMID 23390484]
- Mir7-2 acts causally upstream of or within post-transcriptional regulation of gene expression [direct assay: PMID 20106983]